protein Aster
KEGG ortholog K27898
Symbol: GRAMD1, LAM2_4_5_6

Functional classification:
- KEGG Orthology (KO) > Brite Hierarchies > Protein families: signaling and cellular processes > Transporters
- Transporters > Other transporters > Others

Genes in model organisms:
- Homo sapiens (human): GRAMD1C, GRAMD1B, GRAMD1A
- Mus musculus (house mouse): Gramd1c, Gramd1b, Gramd1a
- Drosophila melanogaster (fruit fly): GramD1B
- Caenorhabditis elegans (nematode): ZC328.3
- Saccharomyces cerevisiae (budding yeast): YSP2, LAM5, LAM4, LAM6
- Rattus norvegicus (rat): Gramd1b, Gramd1c, Gramd1a
- Danio rerio (zebrafish): gramd1bb, gramd1a, gramd1c, gramd1ba
- Schizosaccharomyces pombe (fission yeast): ltc1

Cross-references:
- GO: 0120015 0032934
- TC: 9.B.198.2

References:
- Laraia L et al. The cholesterol transfer protein GRAMD1A regulates autophagosome biogenesis. Nat Chem Biol 15:710-720 (2019) doi:10.1038/s41589-019-0307-5
- Naito T and Saheki Y. GRAMD1-mediated accessible cholesterol sensing and transport. Biochim Biophys Acta Mol Cell Biol Lipids 1866:158957 (2021) doi:10.1016/j.bbalip.2021.158957
